Esp24 (MGI:MGI:5439398)
Organism: Mus musculus
Type: Gene Ontology causal activity model

Annotated activities:
- Esp24 has no recorded biological process [no data found: GO_REF:0000015]
- Esp24 has pheromone activity; occurs in vomeronasal sensory neuron [direct assay: PMID 17935991]
- Esp24 has pheromone activity [sequence alignment: PMID 17935991]
Other statements:
- Esp24 (located in extracellular region (adjacent to vomeronasal sensory neuron)) [direct assay: PMID 17935991]
- Esp24 (located in extracellular region) [sequence similarity: PMID 24089208]